Pathway figure: P14ARF-p53 pathway
Paper: The Roles of p53 in Mitochondrial Dynamics and Cancer Metabolism: The Pendulum between Survival and Death in Breast Cancer?. David E. Moulder, et al. Cancers (Basel). 2018 Jun;10(6):189. PMC6024909, F4
Automatic matches of the figure's words to Homo sapiens gene names (unchecked): CDKN2A, MDM2, TP53, TP63, TP73, CDKN1A, TCEAL1, NSG1, H3P16, MAP6, CDK6, CDK4, CDKL1, CDKL2, CDKL3, CDKL4, CDKL5, CDK3, CDK5, CDK7, CDK8, CDK9, CDK10, CDK11A, CDK11B, CDK12, CDK13, CDK14, CDK15, CDK16, CDK17, CDK18, CDK19, CDK20, CDK1, CDK2, WARS1

Caption: The p14ARF-p53 pathway. HDM2 sustains low basal levels of p53 by its continuous degradation [,]. p14ARF, activated by cellular stress signals and potentially regulated by estrogen and progesterone hormones in the breast [,,,,], causes inhibition of the HDM2–p53 complex, therefore stabilizing p53. p53 is able to bring about cell cycle arrest at the G1/S phase through the activation of the CDK inhibitor p21, which inhibits downstream CDK 4 and 6 [,,]. Both CDK 4 and 6 are well-known mediators of G1/S cell cycle progression, hence their inhibition by p21 halts the cell cycle [].
